a holo-[L-tyrosyl-carrier protein] (cpd48770) in ModelSEED biochemistry

formula C14H26N3O8PR2S, charge 0; SMILES *[NH2+][C@@H](COP(=O)([O-])OCC(C)(C)[C@@H](O)C(=O)NCCC(=O)NCCS)C(*)=O

MetaCyc Holo-Tyrosyl-Carrier-Proteins

Consumed in:
- (L-tryrosyl)adenylate + a holo-[L-tyrosyl-carrier protein] <=> AMP + H+ + an L-tyrosyl-[L-tyrosyl-carrier protein] (rxn57802)
- ATP + L-Tyrosine + a holo-[L-tyrosyl-carrier protein] <=> PPi + AMP + an L-tyrosyl-[L-tyrosyl-carrier protein] (rxn58273)